Organism: Pectobacterium atrosepticum (strain SCRI 1043 / ATCC BAA-672) (Erwinia carotovora subsp. atroseptica)

Sub-pathway: sulfite from sulfate
Step 1 of 3: Sulfate adenylyltransferase subunit 2, gene cysD (ECA3543), UniProt Q6D1A5, EC 2.7.7.4
  sulfate + ATP + H(+) = adenosine 5'-phosphosulfate + diphosphate [RHEA:18133]
  Evidence for the pathway: by sequence model
Step 3 of 3: Phosphoadenosine 5'-phosphosulfate reductase, gene cysH (ECA3545), UniProt Q6D1A3, EC 1.8.4.8
  [thioredoxin]-disulfide + sulfite + adenosine 3',5'-bisphosphate + 2 H(+) = [thioredoxin]-dithiol + 3'-phosphoadenylyl sulfate [RHEA:11724]
  Location: Cytoplasm
  Function: Catalyzes the formation of sulfite from phosphoadenosine 5'-phosphosulfate (PAPS) using thioredoxin as an electron donor.
  Evidence for the pathway: by sequence model

Sub-pathway: hydrogen sulfide from sulfite (NADPH route)
Step 1 of 1: Sulfite reductase [NADPH] hemoprotein beta-component, gene cysI (ECA3546), UniProt Q6D1A2, EC 1.8.1.2
  hydrogen sulfide + 3 NADP(+) + 3 H2O = sulfite + 3 NADPH + 4 H(+) [RHEA:13801]
  Cofactors: siroheme, [4Fe-4S] cluster
  Evidence for the pathway: by sequence model
Step 1 of 1: Sulfite reductase [NADPH] flavoprotein alpha-component, gene cysJ (ECA3547), UniProt Q6D1A1, EC 1.8.1.2
  hydrogen sulfide + 3 NADP(+) + 3 H2O = sulfite + 3 NADPH + 4 H(+) [RHEA:13801]
  Cofactors: FAD, FMN
  Function: Component of the sulfite reductase complex that catalyzes the 6-electron reduction of sulfite to sulfide. This is one of several activities required for the biosynthesis of L-cysteine from sulfate. The flavoprotein component catalyzes the electron flow from NADPH -> FAD -> FMN to the hemoprotein component.
  Evidence for the pathway: by sequence model

Pathway: hydrogen sulfide biosynthesis (sulfur metabolism) in Pectobacterium atrosepticum (strain SCRI 1043 / ATCC BAA-672) (Erwinia carotovora subsp. atroseptica).
